Ortholog: caspase recruitment domain-containing protein 9
KEGG ortholog K12794
Symbol: CARD9

## Pathways
- NOD-like receptor signaling pathway (map04621)
- C-type lectin receptor signaling pathway (map04625)
- Tuberculosis (map05152)
- Herpes simplex virus 1 infection (map05168)

## Diseases
- Chronic mucocutaneous candidiasis (H01109)
- Disorders of innate immunity (H02525)

## Genes in model organisms
- Homo sapiens (human): CARD9
- Mus musculus (house mouse): Card9
- Rattus norvegicus (rat): Card9
- Danio rerio (zebrafish): card9

## References
- Hsu YM et al. The adaptor protein CARD9 is required for innate immune responses to intracellular pathogens. Nat Immunol 8:198-205 (2007) doi:10.1038/ni1426
- Bertin J et al. CARD9 is a novel caspase recruitment domain-containing protein that interacts with BCL10/CLAP and activates NF-kappa B. J Biol Chem 275:41082-6 (2000) doi:10.1074/jbc.C000726200
